RSPH3 (Homo sapiens): relations recorded in PhosphoSitePlus

RSPH3 has its phosphorylation controlled by MAPK3 [PMID 19684019].